Pathway: CTP biosynthesis via de novo pathway
Organism: Staphylococcus aureus (strain JH9)

Class: Pyrimidine metabolism

Sub-pathway: CTP from UDP
Step 2 of 2: CTP synthase, gene pyrG (SaurJH9_2163), UniProt A5IUS2, EC 6.3.4.2
  UTP + L-glutamine + ATP + H2O = CTP + L-glutamate + ADP + phosphate + 2 H(+) [RHEA:26426]
  L-glutamine + H2O = L-glutamate + NH4(+) [RHEA:15889]
  UTP + NH4(+) + ATP = CTP + ADP + phosphate + 2 H(+) [RHEA:16597]
  Regulation: Allosterically activated by GTP, when glutamine is the substrate; GTP has no effect on the reaction when ammonia is the substrate. The allosteric effector GTP functions by stabilizing the protein conformation that binds the tetrahedral intermediate(s) formed during glutamine hydrolysis. Inhibited by the product CTP, via allosteric rather than competitive inhibition.
  Evidence for the pathway: by sequence model
